Pathway: Biosynthesis of antibiotics (part 6 of 6)
KEGG reference pathway map01130

Reactions
- Chanoclavine-I aldehyde <=> Dihydrochanoclavine-I aldehyde. Reaction R12090: Dihydrochanoclavine-I aldehyde + NADP+ <=> Chanoclavine-I aldehyde + NADPH + H+ [EC 1.3.1.100]. Enzyme: chanoclavine-I aldehyde reductase.
- 1-Deoxypentalenate <=> 1-Deoxy-11beta-hydroxypentalenate. Reaction R10157: 1-Deoxypentalenate + 2-Oxoglutarate + Oxygen <=> 1-Deoxy-11beta-hydroxypentalenate + Succinate + CO2 [EC 1.14.11.35]. Enzyme: 1-deoxypentalenic acid 11beta-hydroxylase.
- 1-Deoxy-11beta-hydroxypentalenate <=> 1-Deoxy-11-oxopentalenate. Reaction R10156: 1-Deoxy-11beta-hydroxypentalenate + NAD+ <=> 1-Deoxy-11-oxopentalenate + NADH + H+ [EC 1.1.1.340]. Enzyme: 1-deoxy-11beta-hydroxypentalenate dehydrogenase.
- 1-Deoxy-11-oxopentalenate <=> Pentalenolactone D. Reaction R10154: 1-Deoxy-11-oxopentalenate + NADPH + H+ + Oxygen <=> Pentalenolactone D + NADP+ + H2O [EC 1.14.13.170]. Enzyme: pentalenolactone D synthase.
- Pentalenolactone D <=> Pentalenolactone F. Reaction R10145: Pentalenolactone D + 2 2-Oxoglutarate + 2 Oxygen <=> Pentalenolactone F + 2 Succinate + 2 CO2 + H2O [EC 1.14.11.36]. Enzyme: pentalenolactone F synthase.
- Pentalenolactone F <=> Pentalenolactone. Reaction R10162: Pentalenolactone F + Oxygen + 2 Reduced ferredoxin + 2 H+ <=> Pentalenolactone + 2 Oxidized ferredoxin + 2 H2O [EC 1.14.19.8]. Enzyme: 1.3.7.11 2,3-bis-O-geranylgeranyl-sn-glycero-phospholipid reductase.
- 6,8-Dimethyl-6,7-didehydroergoline <=> Festuclavine. Reaction R10163: Festuclavine + NAD+ <=> 6,8-Dimethyl-6,7-didehydroergoline + NADH + H+ [EC 1.5.1.44]. Enzyme: festuclavine dehydrogenase.
- dTDP-6-deoxy-beta-L-talose <=> dTDP-4-dehydro-beta-L-rhamnose. Reaction R10190: dTDP-6-deoxy-beta-L-talose + NAD+ <=> dTDP-4-dehydro-beta-L-rhamnose + NADH + H+ [EC 1.1.1.339, 1.1.1.344]. Enzyme: dTDP-6-deoxy-L-talose 4-dehydrogenase (NAD+).
- Fumigaclavine B <=> Fumigaclavine A. Reaction R10200: Acetyl-CoA + Fumigaclavine B <=> CoA + Fumigaclavine A [EC 2.3.1.205]. Enzyme: fumigaclavine B O-acetyltransferase.
- Fumigaclavine A <=> Fumigaclavine C. Reaction R10201: Fumigaclavine A + Dimethylallyl diphosphate <=> Fumigaclavine C + Diphosphate [EC 2.5.1.100]. Enzyme: fumigaclavine A dimethylallyltransferase.
- Agroclavine <=> 6,8-Dimethyl-6,7,8,9-tetradehydroergoline. Reaction R10229: Agroclavine + NADP+ <=> 6,8-Dimethyl-6,7,8,9-tetradehydroergoline + NADPH + H+ [EC 1.5.1.46]. Enzyme: agroclavine dehydrogenase.
- Reaction R10279: dTDP-6-deoxy-beta-L-talose <=> dTDP-L-rhamnose [EC 5.1.3.25]. Enzyme: dTDP-L-rhamnose 4-epimerase.
- dTDP-L-rhamnose <=> dTDP-4-dehydro-beta-L-rhamnose. Reaction R02777: dTDP-L-rhamnose + NADP+ <=> dTDP-4-dehydro-beta-L-rhamnose + NADPH + H+ [EC 1.1.1.133]. Enzyme: dTDP-4-dehydrorhamnose reductase.
- dTDP-L-rhamnose <=> dTDP-4-oxo-6-deoxy-D-glucose. Reaction R08935: dTDP-L-rhamnose + NADP+ <=> dTDP-4-oxo-6-deoxy-D-glucose + NADPH + H+ [EC 1.1.1.-].
- dTDP-L-rhamnose <=> dTDP-3-O-methyl-beta-L-rhamnose. Reaction R11469: S-Adenosyl-L-methionine + dTDP-L-rhamnose <=> S-Adenosyl-L-homocysteine + dTDP-3-O-methyl-beta-L-rhamnose [EC 2.1.1.-].
- (1'S)-Averantin <=> Norsolorinic acid. Reaction R10309: (1'S)-Averantin + NADP+ <=> Norsolorinic acid + NADPH + H+ [EC 1.1.1.349]. Enzyme: norsolorinic acid ketoreductase.
- (1'S)-Averantin <=> (1'S,5'S)-5'-Hydroxyaverantin. Reaction R10317: (1'S)-Averantin + [Reduced NADPH---hemoprotein reductase] + Oxygen <=> (1'S,5'S)-5'-Hydroxyaverantin + [Oxidized NADPH---hemoprotein reductase] + H2O [EC 1.14.14.116, 1.14.13.174]. Enzyme: averantin hydroxylase.
- (1'S,5'S)-5'-Hydroxyaverantin <=> 5'-Oxoaverantin. Reaction R10310: (1'S,5'S)-5'-Hydroxyaverantin + NAD+ <=> 5'-Oxoaverantin + NADH + H+ [EC 1.1.1.352]. Enzyme: 5'-hydroxyaverantin dehydrogenase.
- 5'-Oxoaverantin <=> (1'S,5'S)-Averufin. Reaction R10475: 5'-Oxoaverantin <=> (1'S,5'S)-Averufin + H2O [EC 4.2.1.142]. Enzyme: 5'-oxoaverantin cyclase.
- (1'S)-Averantin <=> (1'S,5'R)-5'-Hydroxyaverantin. Reaction R10318: (1'S)-Averantin + [Reduced NADPH---hemoprotein reductase] + Oxygen <=> (1'S,5'R)-5'-Hydroxyaverantin + [Oxidized NADPH---hemoprotein reductase] + H2O [EC 1.14.14.116, 1.14.13.174]. Enzyme: averantin hydroxylase.
- (1'S,5'R)-5'-Hydroxyaverantin <=> 5'-Oxoaverantin. Reaction R10311: (1'S,5'R)-5'-Hydroxyaverantin + NAD+ <=> 5'-Oxoaverantin + NADH + H+ [EC 1.1.1.352]. Enzyme: 5'-hydroxyaverantin dehydrogenase.
- Succinate <=> Succinyl-CoA. Reaction R10343: Succinyl-CoA + Acetate <=> Acetyl-CoA + Succinate [EC 2.8.3.18]. Enzyme: succinyl-CoA:acetate CoA-transferase.
- Versiconol acetate <=> Versiconol. Reaction R10398: Versiconol acetate + H2O <=> Versiconol + Acetate [EC 3.1.1.94]. Enzyme: versiconal hemiacetal acetate esterase.
- Versiconol <=> Versiconal. Reaction R10400: Versiconol + NADP+ <=> Versiconal + NADPH + H+ [EC 1.1.1.353]. Enzyme: versiconal hemiacetal acetate reductase.
- Versiconal <=> Versicolorin B. Reaction R10402: Versiconal <=> Versicolorin B + H2O [EC 4.2.1.143]. Enzyme: versicolorin B synthase.
- Versiconol acetate <=> Versiconal hemiacetal acetate. Reaction R10399: Versiconol acetate + NADP+ <=> Versiconal hemiacetal acetate + NADPH + H+ [EC 1.1.1.353]. Enzyme: versiconal hemiacetal acetate reductase.
- Versiconal hemiacetal acetate <=> Versiconal. Reaction R10401: Versiconal hemiacetal acetate + H2O <=> Versiconal + Acetate [EC 3.1.1.94]. Enzyme: versiconal hemiacetal acetate esterase.
- Dihydrodemethylsterigmatocystin <=> Dihydrosterigmatocystin. Reaction R10403: S-Adenosyl-L-methionine + Dihydrodemethylsterigmatocystin <=> S-Adenosyl-L-homocysteine + Dihydrosterigmatocystin [EC 2.1.1.109]. Enzyme: demethylsterigmatocystin 6-O-methyltransferase.
- Dihydrosterigmatocystin <=> Dihydro-O-methylsterigmatocystin. Reaction R10307: S-Adenosyl-L-methionine + Dihydrosterigmatocystin <=> S-Adenosyl-L-homocysteine + Dihydro-O-methylsterigmatocystin [EC 2.1.1.110]. Enzyme: sterigmatocystin 8-O-methyltransferase.
- Dihydro-O-methylsterigmatocystin <=> Aflatoxin B2. Reaction R10320: Dihydro-O-methylsterigmatocystin + 2 [Reduced NADPH---hemoprotein reductase] + 2 Oxygen <=> Aflatoxin B2 + 2 [Oxidized NADPH---hemoprotein reductase] + H2O + Methanol + CO2 [EC 1.14.14.117, 1.14.13.175]. Enzyme: aflatoxin B synthase.
- (2E,6E)-Farnesol <=> 2-trans,6-trans-Farnesal. Reaction R10412: (2E,6E)-Farnesol + NAD+ <=> 2-trans,6-trans-Farnesal + NADH + H+ [EC 1.1.1.354]. Enzyme: farnesol dehydrogenase (NAD+).
- Reaction R10536: dTDP-D-fucose <=> dTDP-alpha-D-fucofuranose [EC 5.4.99.59]. Enzyme: dTDP-fucopyranose mutase.
- dTDP-6-deoxy-D-allose <=> dTDP-4-oxo-6-deoxy-D-allose. Reaction R10573: dTDP-6-deoxy-D-allose + NADP+ <=> dTDP-4-oxo-6-deoxy-D-allose + NADPH + H+ [EC 1.1.1.364]. Enzyme: dTDP-4-dehydro-6-deoxy-alpha-D-gulose 4-ketoreductase.
- Octanoyl-CoA <=> S-Octanoyl-L-cysteinyl-protein. Reaction R10590: Octanoyl-CoA + L-Cysteinyl-protein <=> S-Octanoyl-L-cysteinyl-protein + CoA [EC 2.3.1.230]. Enzyme: 2-heptyl-4(1H)-quinolone synthase.
- OA-6129 A <=> OA-6129 B2. Reaction R10735: OA-6129 A + 2-Oxoglutarate + Oxygen <=> OA-6129 B2 + Succinate + CO2 [EC 1.14.20.-].
- Reaction R10750: OA-6129 B2 <=> OA-6129 B1.
- OA-6129 B1 <=> OA-6129 C. Reaction R10751: 3'-Phosphoadenylyl sulfate + OA-6129 B1 <=> Adenosine 3',5'-bisphosphate + OA-6129 C [EC 2.8.2.-].
- OA-6129 C <=> Deacetylepithienamycin F. Reaction R10752: OA-6129 C + H2O <=> Deacetylepithienamycin F + Pantothenate [EC 3.5.1.-].
- Deacetylepithienamycin F <=> Epithienamycin F. Reaction R10746: Acetyl-CoA + Deacetylepithienamycin F <=> CoA + Epithienamycin F [EC 2.3.1.-].
- Epithienamycin F <=> Epithienamycin E. Reaction R10741: Epithienamycin F + 2-Oxoglutarate + Oxygen <=> Epithienamycin E + Succinate + CO2 + H2O [EC 1.14.20.-].
- Epithienamycin E <=> MM 4550. Reaction R10742: Epithienamycin E + 2-Oxoglutarate + Oxygen <=> MM 4550 + Succinate + CO2 [EC 1.14.20.-].
- 2,3-Dihydrothienamycin <=> Thienamycin. Reaction R10740: 2,3-Dihydrothienamycin + 2-Oxoglutarate + Oxygen <=> Thienamycin + Succinate + CO2 + H2O [EC 1.14.20.-].
- Thienamycin <=> N-Acetylthienamycin. Reaction R10745: Acetyl-CoA + Thienamycin <=> CoA + N-Acetylthienamycin [EC 2.3.1.-].
- CoA <=> Pantetheine 4'-phosphate. Reaction R10747: CoA + H2O <=> Pantetheine 4'-phosphate + Adenosine 3',5'-bisphosphate [EC 3.6.1.77, 3.6.1.-]. Enzyme: coenzyme A diphosphatase.
- Pantetheine 4'-phosphate <=> Pantetheine. Reaction R10748: Pantetheine 4'-phosphate + H2O <=> Pantetheine + Orthophosphate [EC 3.1.3.110, 3.1.3.-]. Enzyme: 4'-phosphopantetheine phosphatase.
- (R)-Mevalonate <=> (R)-Mevalonate 3-phosphate. Reaction R10779: (R)-Mevalonate + ATP <=> (R)-Mevalonate 3-phosphate + ADP [EC 2.7.1.185]. Enzyme: mevalonate 3-kinase.
- (R)-Mevalonate 3-phosphate <=> (R)-Mevalonate 3,5-bisphosphate. Reaction R10780: (R)-Mevalonate 3-phosphate + ATP <=> (R)-Mevalonate 3,5-bisphosphate + ADP [EC 2.7.1.186]. Enzyme: mevalonate-3-phosphate 5-kinase.
- (R)-Mevalonate 3,5-bisphosphate <=> Isopentenyl phosphate. Reaction R10781: (R)-Mevalonate 3,5-bisphosphate <=> Isopentenyl phosphate + CO2 + Orthophosphate [EC 4.1.1.110]. Enzyme: bisphosphomevalonate decarboxylase.
- C20913 <=> C20914. Reaction R10887: C20913 <=> C20914 + CO2 [EC 4.1.1.-].
- Reaction R10889: C20915 <=> C20916.
- Reaction R10890: C20916 <=> Tabtoxin.
- Tabtoxin <=> Tabtoxinine-beta-lactam. Reaction R10891: Tabtoxin + H2O <=> Tabtoxinine-beta-lactam + L-Threonine [EC 3.4.-.-].
- Tabtoxinine-beta-lactam <=> N1-Acetyl-tabtoxinine-beta-lactam. Reaction R10893: Acetyl-CoA + Tabtoxinine-beta-lactam <=> CoA + N1-Acetyl-tabtoxinine-beta-lactam [EC 2.3.1.-].
- Tabtoxin <=> Tabtoxinine-beta-lactam. Reaction R10892: ATP + Tabtoxinine-beta-lactam + L-Threonine <=> ADP + Orthophosphate + Tabtoxin [EC 6.3.2.-].
- alpha-D-Sedoheptulopyranose 7-phosphate <=> 2-epi-5-epi-Valiolone. Reaction R10937: alpha-D-Sedoheptulopyranose 7-phosphate <=> 2-epi-5-epi-Valiolone + Orthophosphate [EC 4.2.3.152]. Enzyme: 2-epi-5-epi-valiolone synthase.
- Reaction R11079: 2-epi-5-epi-Valiolone <=> 5-epi-Valiolone [EC 5.1.3.33]. Enzyme: 2-epi-5-epi-valiolone epimerase.
- 5-epi-Valiolone <=> Valienone. Reaction R11233: 5-epi-Valiolone <=> Valienone + H2O [EC 4.2.1.-].
- Valienone <=> Valienone 7-phosphate. Reaction R11234: Valienone + ATP <=> Valienone 7-phosphate + ADP [EC 2.7.1.214]. Enzyme: C7-cyclitol 7-kinase.
- Reaction R11236: Valienone 7-phosphate <=> Validone 7-phosphate.
- Reaction R11238: Validone 7-phosphate <=> Validamine 7-phosphate.
- GDP-valienol + Validamine 7-phosphate <=> Validoxylamine A 7'-phosphate. Reaction R11497: GDP-valienol + Validamine 7-phosphate <=> Validoxylamine A 7'-phosphate + GDP [EC 2.5.1.135]. Enzyme: validamine 7-phosphate valienyltransferase.
- Validoxylamine A 7'-phosphate <=> Validoxylamine A. Reaction R11240: Validoxylamine A 7'-phosphate + H2O <=> Validoxylamine A + Orthophosphate [EC 3.1.3.101]. Enzyme: validoxylamine A 7'-phosphate phosphatase.
- Validoxylamine A <=> Validamycin A. Reaction R11241: Validoxylamine A + UDP-glucose <=> Validamycin A + UDP [EC 2.4.1.338]. Enzyme: validoxylamine A glucosyltransferase.
- Validamycin A <=> Validamycin B. Reaction R11340: Validamycin A + 2-Oxoglutarate + Oxygen <=> Validamycin B + Succinate + CO2 [EC 1.14.11.52]. Enzyme: validamycin A dioxygenase.
- Reaction R11253: 5-epi-Valiolone <=> 2-Keto-5-epi-valiolone.
- Reaction R11254: 2-Keto-5-epi-valiolone <=> 2-Amino-5-epi-valiolone.
- 2-epi-5-epi-Valiolone <=> 2-epi-5-epi-Valiolone 7-phosphate. Reaction R11185: ATP + 2-epi-5-epi-Valiolone <=> ADP + 2-epi-5-epi-Valiolone 7-phosphate [EC 2.7.1.188]. Enzyme: 2-epi-5-epi-valiolone 7-kinase.
- Reaction R11081: 2-epi-5-epi-Valiolone 7-phosphate <=> 5-epi-Valiolone 7-phosphate [EC 5.1.3.35]. Enzyme: 2-epi-5-epi-valiolone 7-phosphate 2-epimerase.
- 5-epi-Valiolone 7-phosphate <=> 5-epi-Valiolol 7-phosphate. Reaction R11243: 5-epi-Valiolone 7-phosphate + NADH + H+ <=> 5-epi-Valiolol 7-phosphate + NAD+ [EC 1.1.1.-].
- Reaction R11244: 5-epi-Valiolol 7-phosphate <=> 1-epi-Valienol 7-phosphate.
- Reaction R11245: 1-epi-Valienol 7-phosphate <=> 1,7-Diphospho-1-epi-valienol.
- 1,7-Diphospho-1-epi-valienol <=> NDP-1-epi-valienol 7-phosphate. Reaction R11246: 1,7-Diphospho-1-epi-valienol + Nucleoside triphosphate <=> NDP-1-epi-valienol 7-phosphate + Diphosphate [EC 2.7.7.91]. Enzyme: valienol-1-phosphate guanylyltransferase.
- dTDP-4-amino-4,6-dideoxy-D-glucose + NDP-1-epi-valienol 7-phosphate <=> dTDP-acarviose-7-phosphate. Reaction R11247: NDP-1-epi-valienol 7-phosphate + dTDP-4-amino-4,6-dideoxy-D-glucose <=> dTDP-acarviose-7-phosphate [EC 2.4.-.-].
- Reaction R11249: 1-epi-Valienol 7-phosphate <=> 1-epi-Valienol 1-phosphate.
- 1-epi-Valienol 1-phosphate <=> NDP-1-epi-valienol. Reaction R11237: 1-epi-Valienol 1-phosphate + Nucleoside triphosphate <=> NDP-1-epi-valienol + Diphosphate [EC 2.7.7.91]. Enzyme: valienol-1-phosphate guanylyltransferase.
- NDP-1-epi-valienol <=> Salbostatin 6'-phosphate. Reaction R11250: NDP-1-epi-valienol + 2-Amino-1,5-anhydro-2-deoxyglucitol <=> Salbostatin 6'-phosphate + NDP [EC 2.5.1.135]. Enzyme: validamine 7-phosphate valienyltransferase.
- Salbostatin 6'-phosphate <=> Salbostatin. Reaction R11251: Salbostatin 6'-phosphate + H2O <=> Salbostatin + Orthophosphate [EC 3.1.3.-].
- (3E)-3-[(1R,5R,6S)-5-Hydroxy-7-oxabicyclo[4.1.0]heptan-2-ylidene]-2-oxopropanoate <=> 3-[(1R,2S,5R,6S)-5-Hydroxy-7-oxabicyclo[4.1.0]heptan-2-yl]-2-oxopropanoate. Reaction R11067: (3E)-3-[(1R,5R,6S)-5-Hydroxy-7-oxabicyclo[4.1.0]heptan-2-ylidene]-2-oxopropanoate + NADH + H+ <=> 3-[(1R,2S,5R,6S)-5-Hydroxy-7-oxabicyclo[4.1.0]heptan-2-yl]-2-oxopropanoate + NAD+.
- 3-[(1R,2S,5R,6S)-5-Hydroxy-7-oxabicyclo[4.1.0]heptan-2-yl]-2-oxopropanoate <=> L-Dihydroanticapsin. Reaction R11068: 3-[(1R,2S,5R,6S)-5-Hydroxy-7-oxabicyclo[4.1.0]heptan-2-yl]-2-oxopropanoate + L-Phenylalanine <=> L-Dihydroanticapsin + Phenylpyruvate.
- L-Dihydroanticapsin <=> L-Anticapsin. Reaction R10917: L-Dihydroanticapsin + NAD+ <=> L-Anticapsin + NADH + H+ [EC 1.1.1.385]. Enzyme: dihydroanticapsin dehydrogenase.
- L-Anticapsin <=> Bacilysin. Reaction R11064: L-Anticapsin + L-Alanine + ATP <=> Bacilysin + Orthophosphate + ADP [EC 6.3.2.49]. Enzyme: L-alanine---L-anticapsin ligase.
- trans-2-Octenal <=> (S)-3-Acetyloctanal. Reaction R11141: Pyruvate + trans-2-Octenal <=> (S)-3-Acetyloctanal + CO2 [EC 2.2.1.12]. Enzyme: 3-acetyloctanal synthase.
- (S)-3-Acetyloctanal <=> 2-Methyl-3-n-amyl-dihydropyrrole. Reaction R11672: (S)-3-Acetyloctanal + Amino acid <=> 2-Methyl-3-n-amyl-dihydropyrrole + 2-Oxo acid [EC 2.6.1.-].
- Aurachin B <=> 4-Hydroxy-2-methyl-3-oxo-4-[(2E,6E)-farnesyl]-3,4-dihydroquinoline 1-oxide. Reaction R11149: Aurachin B + NAD+ + H2O <=> 4-Hydroxy-2-methyl-3-oxo-4-[(2E,6E)-farnesyl]-3,4-dihydroquinoline 1-oxide + NADH + H+ [EC 1.1.1.394]. Enzyme: aurachin B dehydrogenase.
- Acarbose <=> Acarbose 7IV-phosphate. Reaction R11184: ATP + Acarbose <=> ADP + Acarbose 7IV-phosphate [EC 2.7.1.187]. Enzyme: acarbose 7IV-phosphotransferase.
- Reaction R11255: Cetoniacytone B <=> Cetoniacytone A.
- 2'-Deamino-2'-hydroxyneamine <=> Kanamycin D. Reaction R11271: UDP-glucose + 2'-Deamino-2'-hydroxyneamine <=> UDP + Kanamycin D [EC 2.4.1.301]. Enzyme: 2'-deamino-2'-hydroxyneamine 1-alpha-D-kanosaminyltransferase.
- Neamine <=> 3''-Deamino-3''-hydroxykanamycin B. Reaction R11272: UDP-glucose + Neamine <=> UDP + 3''-Deamino-3''-hydroxykanamycin B [EC 2.4.1.301]. Enzyme: 2'-deamino-2'-hydroxyneamine 1-alpha-D-kanosaminyltransferase.
- Neamine <=> 4'-Oxonebramine. Reaction R11275: Neamine + S-Adenosyl-L-methionine + Reduced acceptor <=> 4'-Oxonebramine + L-Methionine + 5'-Deoxyadenosine + Acceptor + H2O.
- 4'-Oxonebramine <=> Nebramine. Reaction R11277: 4'-Oxonebramine + NADPH + H+ <=> Nebramine + NADP+ [EC 1.1.1.-].
- Nebramine <=> Tobramycin. Reaction R11278: UDP-kanosamine + Nebramine <=> UDP + Tobramycin [EC 2.4.1.-].
- Tobramycin <=> Nebramycin 5'. Reaction R10767: Tobramycin + Carbamoyl phosphate + ATP + H2O <=> Nebramycin 5' + AMP + Diphosphate + Orthophosphate [EC 6.1.2.2]. Enzyme: nebramycin 5' synthase.
- Paromomycin II <=> 6'''-Deamino-6'''-oxoparomomycin II. Reaction R11285: Paromomycin II + 2-Oxoglutarate <=> 6'''-Deamino-6'''-oxoparomomycin II + L-Glutamate [EC 2.6.1.-].
- Reaction R11286: Paromomycin II <=> Paromomycin [EC 5.1.3.-].
- Reaction R11287: Paromomycin II <=> 5'''-epi-Lividomycin B.
- Reaction R11288: 5'''-epi-Lividomycin B <=> Lividomycin B [EC 5.1.3.-].
- Reaction R11366: L-Tyrosine <=> (S)-beta-Tyrosine [EC 5.4.3.6]. Enzyme: tyrosine 2,3-aminomutase.
- (S)-beta-Tyrosine <=> (S)-beta-Tyrosyl-[pcp]. Reaction R11367: ATP + (S)-beta-Tyrosine + Peptidyl-carrier protein <=> AMP + Diphosphate + (S)-beta-Tyrosyl-[pcp] [EC 6.2.1.-].
- (S)-beta-Tyrosyl-[pcp] <=> (S)-3-Chloro-beta-tyrosyl-[pcp]. Reaction R11368: (S)-beta-Tyrosyl-[pcp] + FADH2 + Cl- + Oxygen + H+ <=> (S)-3-Chloro-beta-tyrosyl-[pcp] + FAD + 2 H2O [EC 1.14.19.-].
- (S)-3-Chloro-beta-tyrosyl-[pcp] <=> (S)-3-Chloro-4,5-dihydroxy-beta-phenylalanyl-[pcp]. Reaction R10731: (S)-3-Chloro-beta-tyrosyl-[pcp] + FADH2 + Oxygen <=> (S)-3-Chloro-4,5-dihydroxy-beta-phenylalanyl-[pcp] + FAD + H2O [EC 1.14.14.15]. Enzyme: (3S)-3-amino-3-(3-chloro-4-hydroxyphenyl)propanoyl-[peptidyl-carrier protein SgcC2] monooxygenase.
- Reaction R11369: (S)-beta-Tyrosyl-[pcp] <=> 3-(4-Hydroxyphenyl)-3-oxopropanoyl-[pcp].
- 3,6,8-Trihydroxy-2-naphthoate <=> 3,6,7,8-Tetrahydroxy-2-naphthoate. Reaction R11387: 3,6,8-Trihydroxy-2-naphthoate + Reduced acceptor + Oxygen <=> 3,6,7,8-Tetrahydroxy-2-naphthoate + Acceptor + H2O [EC 1.14.-.-].
- Reaction R11388: 3,6,7,8-Tetrahydroxy-2-naphthoate <=> 3-Hydroxy-6,7,8-trimethoxy-2-naphthoate [EC 2.1.1.-].
- Reaction R11389: 3-Hydroxy-6,7,8-trimethoxy-2-naphthoate <=> 3-Hydroxy-7,8-dimethoxy-6-isopropoxy-2-naphthoate.
- 3-Hydroxy-7,8-dimethoxy-6-isopropoxy-2-naphthoate <=> 3-Hydroxy-7,8-dimethoxy-6-isopropoxy-2-naphthoyl-CoA. Reaction R11390: 3-Hydroxy-7,8-dimethoxy-6-isopropoxy-2-naphthoate + CoA <=> 3-Hydroxy-7,8-dimethoxy-6-isopropoxy-2-naphthoyl-CoA.
- Reaction R11391: Azatyrosine <=> (R)-2-Aza-beta-tyrosine [EC 5.4.3.-].
- (R)-2-Aza-beta-tyrosine <=> (R)-2-Aza-beta-tyrosyl-[pcp]. Reaction R11392: ATP + (R)-2-Aza-beta-tyrosine + Peptidyl-carrier protein <=> AMP + Diphosphate + (R)-2-Aza-beta-tyrosyl-[pcp] [EC 6.2.1.-].
- (R)-2-Aza-beta-tyrosyl-[pcp] <=> (R)-2-Aza-3-chloro-beta-tyrosyl-[pcp]. Reaction R11393: (R)-2-Aza-beta-tyrosyl-[pcp] + FADH2 + Cl- + Oxygen + H+ <=> (R)-2-Aza-3-chloro-beta-tyrosyl-[pcp] + FAD + 2 H2O [EC 1.14.19.-].
- Valienol 1-phosphate <=> GDP-valienol. Reaction R11402: GTP + Valienol 1-phosphate <=> Diphosphate + GDP-valienol [EC 2.7.7.91]. Enzyme: valienol-1-phosphate guanylyltransferase.
- 2-Amino-2-deoxyisochorismate <=> (5S,6S)-6-Amino-5-hydroxycyclohexa-1,3-diene-1-carboxylate. Reaction R11463: 2-Amino-2-deoxyisochorismate + H2O <=> (5S,6S)-6-Amino-5-hydroxycyclohexa-1,3-diene-1-carboxylate + Pyruvate [EC 3.3.2.15]. Enzyme: trans-2,3-dihydro-3-hydroxyanthranilic acid synthase.
- Reaction R09707: (5S,6S)-6-Amino-5-hydroxycyclohexa-1,3-diene-1-carboxylate <=> (1R,6S)-6-Amino-5-oxocyclohex-2-ene-1-carboxylate [EC 5.3.3.17]. Enzyme: trans-2,3-dihydro-3-hydroxyanthranilate isomerase.
- (1R,6S)-6-Amino-5-oxocyclohex-2-ene-1-carboxylate <=> (1R,5aS,6R)-4a-Hydroxy-1,4,4a,5,5a,6,9,10a-octahydrophenazine-1,6-dicarboxylate. Reaction R11568: 2 (1R,6S)-6-Amino-5-oxocyclohex-2-ene-1-carboxylate <=> (1R,5aS,6R)-4a-Hydroxy-1,4,4a,5,5a,6,9,10a-octahydrophenazine-1,6-dicarboxylate + H2O.
- (1R,5aS,6R)-4a-Hydroxy-1,4,4a,5,5a,6,9,10a-octahydrophenazine-1,6-dicarboxylate <=> (1R,6R)-1,4,5,5a,6,9-Hexahydrophenazine-1,6-dicarboxylate. Reaction R11569: (1R,5aS,6R)-4a-Hydroxy-1,4,4a,5,5a,6,9,10a-octahydrophenazine-1,6-dicarboxylate <=> (1R,6R)-1,4,5,5a,6,9-Hexahydrophenazine-1,6-dicarboxylate + H2O.
- (1R,6R)-1,4,5,5a,6,9-Hexahydrophenazine-1,6-dicarboxylate <=> (1R,10aS)-1,4,10,10a-Tetrahydrophenazine-1,6-dicarboxylate. Reaction R11489: (1R,6R)-1,4,5,5a,6,9-Hexahydrophenazine-1,6-dicarboxylate + Oxygen <=> (1R,10aS)-1,4,10,10a-Tetrahydrophenazine-1,6-dicarboxylate + Hydrogen peroxide [EC 1.10.3.16]. Enzyme: dihydrophenazinedicarboxylate synthase.
- (1R,10aS)-1,4,10,10a-Tetrahydrophenazine-1,6-dicarboxylate <=> (5aS)-5,5a-Dihydrophenazine-1,6-dicarboxylate. Reaction R11490: (1R,10aS)-1,4,10,10a-Tetrahydrophenazine-1,6-dicarboxylate + Oxygen <=> (5aS)-5,5a-Dihydrophenazine-1,6-dicarboxylate + Hydrogen peroxide [EC 1.10.3.16]. Enzyme: dihydrophenazinedicarboxylate synthase.
- dTDP-4-amino-4,6-dideoxy-D-glucose <=> dTDP-4-hydroxyamino-4,6-dideoxy-alpha-D-glucose. Reaction R11468: dTDP-4-amino-4,6-dideoxy-D-glucose + Reduced ferredoxin + Oxygen <=> dTDP-4-hydroxyamino-4,6-dideoxy-alpha-D-glucose + Oxidized ferredoxin + H2O [EC 1.14.15.-].
- dTDP-4-hydroxyamino-4,6-dideoxy-alpha-D-glucose + Calicheamicinone <=> Calicheamicin T0. Reaction R11417: dTDP-4-hydroxyamino-4,6-dideoxy-alpha-D-glucose + Calicheamicinone <=> dTDP + Calicheamicin T0 [EC 2.4.1.-].
- dTDP-4-amino-2,4-dideoxy-beta-L-xylose <=> dTDP-4-oxo-2-deoxy-beta-L-xylose. Reaction R11475: dTDP-4-amino-2,4-dideoxy-beta-L-xylose + 2-Oxoglutarate <=> dTDP-4-oxo-2-deoxy-beta-L-xylose + L-Glutamate [EC 2.6.1.-].
- dTDP-4-amino-2,4-dideoxy-beta-L-xylose <=> dTDP-4-methylamino-2,4-dideoxy-beta-L-xylose. Reaction R11476: S-Adenosyl-L-methionine + dTDP-4-amino-2,4-dideoxy-beta-L-xylose <=> S-Adenosyl-L-homocysteine + dTDP-4-methylamino-2,4-dideoxy-beta-L-xylose [EC 2.1.1.-].
- (1R,10aS)-1,4,10,10a-Tetrahydrophenazine-1-carboxylate <=> (10aS)-10,10a-Dihydrophenazine-1-carboxylate. Reaction R11491: (1R,10aS)-1,4,10,10a-Tetrahydrophenazine-1-carboxylate + Oxygen <=> (10aS)-10,10a-Dihydrophenazine-1-carboxylate + Hydrogen peroxide [EC 1.10.3.16]. Enzyme: dihydrophenazinedicarboxylate synthase.
- (1R)-1,4,5,10-Tetrahydrophenazine-1-carboxylate <=> 5,10-Dihydrophenazine-1-carboxylate. Reaction R11492: (1R)-1,4,5,10-Tetrahydrophenazine-1-carboxylate + Oxygen <=> 5,10-Dihydrophenazine-1-carboxylate + Hydrogen peroxide [EC 1.10.3.16]. Enzyme: dihydrophenazinedicarboxylate synthase.
- 5,10-Dihydrophenazine-1-carboxylate <=> 9-(Dimethylallyl)-5,10-dihydrophenazine-1-carboxylate. Reaction R10966: Dimethylallyl diphosphate + 5,10-Dihydrophenazine-1-carboxylate <=> Diphosphate + 9-(Dimethylallyl)-5,10-dihydrophenazine-1-carboxylate [EC 2.5.1.121]. Enzyme: 5,10-dihydrophenazine-1-carboxylate 9-dimethylallyltransferase.
- Malonyl-[acyl-carrier protein] <=> Malonamoyl-[acyl-carrier protein]. Reaction R11515: ATP + Malonyl-[acyl-carrier protein] + L-Glutamine + H2O <=> AMP + Diphosphate + Malonamoyl-[acyl-carrier protein] + L-Glutamate [EC 6.3.5.-].
- Malonamoyl-[acyl-carrier protein] <=> 18-Carbamoyl-3,5,7,9,11,13,15,17-octaoxooctadecanoyl-[acp]. Reaction R11516: Malonamoyl-[acyl-carrier protein] + 8 Malonyl-CoA <=> 18-Carbamoyl-3,5,7,9,11,13,15,17-octaoxooctadecanoyl-[acp] + 8 CO2 + 8 CoA [EC 2.3.1.260]. Enzyme: tetracycline polyketide synthase.
- 18-Carbamoyl-3,5,7,9,11,13,15,17-octaoxooctadecanoyl-[acp] <=> C-9 Reduced nonaketamide. Reaction R06642: 18-Carbamoyl-3,5,7,9,11,13,15,17-octaoxooctadecanoyl-[acp] + NADPH + H+ <=> C-9 Reduced nonaketamide + NADP+ [EC 1.1.1.-].
- C-9 Reduced nonaketamide <=> Nonaketamide monocyclic intermediate. Reaction R09187: C-9 Reduced nonaketamide <=> Nonaketamide monocyclic intermediate + 2 H2O [EC 4.2.1.-].
- Reaction R09188: Nonaketamide monocyclic intermediate <=> Nonaketamide tricyclic intermediate.
- Phenazine-1-carboxylate <=> 5-Methylphenazine-1-carboxylate. Reaction R11533: S-Adenosyl-L-methionine + Phenazine-1-carboxylate + H+ <=> S-Adenosyl-L-homocysteine + 5-Methylphenazine-1-carboxylate [EC 2.1.1.327]. Enzyme: phenazine-1-carboxylate N-methyltransferase.
- 5-Methylphenazine-1-carboxylate <=> Pyocyanine. Reaction R11346: 5-Methylphenazine-1-carboxylate + NADH + Oxygen <=> Pyocyanine + NAD+ + CO2 + H2O [EC 1.14.13.218]. Enzyme: 5-methylphenazine-1-carboxylate 1-monooxygenase.
- Phenazine-1-carboxylate <=> 1-Hydroxyphenazine. Reaction R11578: Phenazine-1-carboxylate + NADH + Oxygen + H+ <=> 1-Hydroxyphenazine + NAD+ + CO2 + H2O [EC 1.14.13.218]. Enzyme: 5-methylphenazine-1-carboxylate 1-monooxygenase.
- 2-Methyl-3-n-amyl-pyrrole <=> 2-Methyl-3-n-amyl-dihydropyrrole. Reaction R11661: 2-Methyl-3-n-amyl-dihydropyrrole + FAD <=> 2-Methyl-3-n-amyl-pyrrole + FADH2.
- 4-Methoxy-2,2'-bipyrrole-5-carbaldehyde + 2-Methyl-3-n-amyl-pyrrole <=> Prodigiosin. Reaction R11662: 4-Methoxy-2,2'-bipyrrole-5-carbaldehyde + 2-Methyl-3-n-amyl-pyrrole + ATP <=> Prodigiosin + ADP + Orthophosphate.
- 4-Keto-2-undecylpyrroline <=> 2-Undecylpyrrole. Reaction R11663: 4-Keto-2-undecylpyrroline + NADPH + H+ <=> 2-Undecylpyrrole + NADP+ + H2O.
- 4-Methoxy-2,2'-bipyrrole-5-carbaldehyde + 2-Undecylpyrrole <=> Undecylprodigiosin. Reaction R11673: 4-Methoxy-2,2'-bipyrrole-5-carbaldehyde + 2-Undecylpyrrole + ATP <=> Undecylprodigiosin + ADP + Orthophosphate.
- 4-Keto-2-undecylpyrroline <=> Dodecanoic acid. Reaction R11664: Dodecanoic acid + Malonyl-CoA + Glycine <=> 4-Keto-2-undecylpyrroline + 2 H2O + 2 CO2 + CoA.
- Pyrrolyl-2-carboxyl-S-[acyl-carrier protein] <=> Pyrrole-2-carbonyl-[pcp]. Reaction R11665: Pyrrole-2-carbonyl-[pcp] + Acyl-carrier protein <=> Pyrrolyl-2-carboxyl-S-[acyl-carrier protein] + Peptidyl-carrier protein [EC 2.3.1.-].
- 4-Keto-2-undecylpyrroline <=> 2-Undecylpyrrole. Reaction R11666: 4-Keto-2-undecylpyrroline + NADH + H+ <=> 2-Undecylpyrrole + NAD+ + H2O.
- Pyrrolyl-2-carboxyl-S-[acyl-carrier protein] <=> 4-Hydroxy-2,2'-bipyrrole-5-methanol. Reaction R11667: Pyrrolyl-2-carboxyl-S-[acyl-carrier protein] + Malonyl-CoA + L-Serine <=> 4-Hydroxy-2,2'-bipyrrole-5-methanol + CoA + Acyl-carrier protein + 2 CO2 + H2O.
- 4-Hydroxy-2,2'-bipyrrole-5-methanol <=> 4-Hydroxy-2,2'-bipyrrole-5-carbaldehyde. Reaction R11668: 4-Hydroxy-2,2'-bipyrrole-5-methanol + NADP+ <=> 4-Hydroxy-2,2'-bipyrrole-5-carbaldehyde + NADPH + H+.
- 4-Hydroxy-2,2'-bipyrrole-5-methanol <=> 4-Hydroxy-2,2'-bipyrrole-5-carbaldehyde. Reaction R11669: 4-Hydroxy-2,2'-bipyrrole-5-methanol + NAD+ <=> 4-Hydroxy-2,2'-bipyrrole-5-carbaldehyde + NADH + H+.
- 4-Methoxy-2,2'-bipyrrole-5-carbaldehyde <=> 4-Hydroxy-2,2'-bipyrrole-5-carbaldehyde. Reaction R11670: 4-Hydroxy-2,2'-bipyrrole-5-carbaldehyde + S-Adenosyl-L-methionine <=> 4-Methoxy-2,2'-bipyrrole-5-carbaldehyde + S-Adenosyl-L-homocysteine [EC 2.1.1.-].
- Aurachin B <=> Aurachin B epoxide. Reaction R12052: Aurachin B + NADPH + H+ + Oxygen <=> Aurachin B epoxide + NADP+ + H2O [EC 1.14.13.-].
- Reaction R12054: Aurachin B epoxide <=> Aurachin A.
- Aurachin B <=> Aurachin B epoxide. Reaction R12053: Aurachin B + NADH + H+ + Oxygen <=> Aurachin B epoxide + NAD+ + H2O [EC 1.14.13.-].

Related pathways
- Glycolysis / Gluconeogenesis (map00010)
- Citrate cycle (TCA cycle) (map00020)
- Pentose phosphate pathway (map00030)
- Steroid biosynthesis (map00100)
- Arginine biosynthesis (map00220)
- Purine metabolism (map00230)
- Tetracycline biosynthesis (map00253)
- Aflatoxin biosynthesis (map00254)
- Glycine, serine and threonine metabolism (map00260)
- Monobactam biosynthesis (map00261)
- Cysteine and methionine metabolism (map00270)
- Valine, leucine and isoleucine degradation (map00280)
- Valine, leucine and isoleucine biosynthesis (map00290)
- Lysine biosynthesis (map00300)
- Lysine degradation (map00310)
- Penicillin and cephalosporin biosynthesis (map00311)
- Clavulanic acid biosynthesis (map00331)
- Carbapenem biosynthesis (map00332)
- Prodigiosin biosynthesis (map00333)
- Phenylalanine, tyrosine and tryptophan biosynthesis (map00400)
- Novobiocin biosynthesis (map00401)
- Staurosporine biosynthesis (map00404)
- Phenazine biosynthesis (map00405)
- Phosphonate and phosphinate metabolism (map00440)
- Amino sugar and nucleotide sugar metabolism (map00520)
- Streptomycin biosynthesis (map00521)
- Biosynthesis of 12-, 14- and 16-membered macrolides (map00522)
- Polyketide sugar unit biosynthesis (map00523)
- Neomycin, kanamycin and gentamicin biosynthesis (map00524)
- Acarbose and validamycin biosynthesis (map00525)
- Glyoxylate and dicarboxylate metabolism (map00630)
- Terpenoid backbone biosynthesis (map00900)
- Indole alkaloid biosynthesis (map00901)
- Sesquiterpenoid and triterpenoid biosynthesis (map00909)
- Biosynthesis of various secondary metabolites - part 1 (map00999)
- Biosynthesis of ansamycins (map01051)
- Type I polyketide structures (map01052)
- Biosynthesis of siderophore group nonribosomal peptides (map01053)
- Nonribosomal peptide structures (map01054)
- Biosynthesis of vancomycin group antibiotics (map01055)
- Biosynthesis of type II polyketide backbone (map01056)
- Biosynthesis of type II polyketide products (map01057)
- Biosynthesis of enediyne antibiotics (map01059)
- Penicillins (map07011)
- Cephalosporins - parenteral agents (map07012)
- Cephalosporins - oral agents (map07013)
- Tetracyclines (map07019)
- Macrolides and ketolides (map07020)
- Aminoglycosides (map07021)
- Rifamycins (map07023)
